ferric chloride
Drosophila melanogaster, Comparative Toxicogenomics Database, MeSH C024555

Ferric chloride results in increased expression of mRNA:
- Fer1HCH, Fer2LCH (PMID 16973896)
